GPR83 (G protein-coupled receptor 83)
Signalling relations curated in SPIKE. Organism: Homo sapiens.

- Member of: Rhodopsin-beta (family)